MNXR185631: (S)-limonene 6-monooxygenase

Reaction: (1S,5R)-carveol + Flavin + H2O = (4S)-limonene + Reduced flavin + O2
Not balanced or not checked.
EC numbers: 1.14.14.51 ((S)-limonene 6-monooxygenase)

The same reaction in each source database:
- ModelSEED rxn44260: O2 + Limonene + Reduced flavin = H2O + H+ + (-)-trans-Carveol + Flavin
